Protein Synthesis: Alanine (SMP0100356, PW101384)

Organism: Homo sapiens
Category: Protein Pathway

Summary
Protein synthesis is an essential life process that builds the important large amino acid macromolecules that function as enzymes, antibodies, and cellular structural components. Although synthesis begins with the transcription of DNA into RNA, this pathway depicts the reactions that occur during translation. Transcribed messenger RNA (mRNA), which contains the genetic code to direct protein synthesis, is transported out of the nucleus and becomes bound to ribosomes in the cytoplasm or endoplasmic reticulum. The amino acids required to assemble polypeptide chains are delivered to the ribosomes using transfer RNA (tRNA). Each tRNA molecule has both a binding site for a specific amino acid and a three-nucleotide sequence called the anticodon that forms three complementary base pairs with an mRNA codon. Charging or loading the appropriate amino acid onto its tRNA is carried out by an aminoacyl-tRNA synthetase (aaRS or ARS), also called tRNA-ligase. This enzyme catalyzes the esterification of an amino acid to one of all its compatible tRNAs to form an aminoacyl-tRNA. Each of the twenty amino acids has a corresponding aa-tRNA made by a specific aminoacyl-tRNA synthetase. Ribosomes match the anticodons of the charged tRNA molecules with successive codons of the mRNA. After a match is found, the ribosome transfers the amino acid from the matching tRNA onto the growing peptide chain via a reaction termed peptide condensation, and the tRNAs, no longer carrying amino acids, are released.

Proteins
60S ribosomal protein L10 (RPL10, P27635); 60S ribosomal protein L10a (RPL10A, P62906); 60S ribosomal protein L11 (RPL11, P62913); 60S ribosomal protein L12 (RPL12, P30050); 60S ribosomal protein L13 (RPL13, P26373); 60S ribosomal protein L13a (RPL13A, P40429); 60S ribosomal protein L14 (RPL14, P50914); 60S ribosomal protein L15 (RPL15, P61313); 60S ribosomal protein L17 (RPL17, P18621); 60S ribosomal protein L18 (RPL18, Q07020); 60S ribosomal protein L18a (RPL18A, Q02543); 60S ribosomal protein L19 (RPL19, P84098); 60S ribosomal protein L21 (RPL21, P46778); 60S ribosomal protein L23 (RPL23, P62829); 60S ribosomal protein L23a (RPL23A, P62750); 60S ribosomal protein L24 (RPL24, P83731); 60S ribosomal protein L26 (RPL26, P61254); 60S ribosomal protein L27 (RPL27, P61353); 60S ribosomal protein L27a (RPL27A, P46776); 60S ribosomal protein L28 (RPL28, P46779); 60S ribosomal protein L3 (RPL3, P39023); 60S ribosomal protein L30 (RPL30, P62888); 60S ribosomal protein L31 (RPL31, P62899); 60S ribosomal protein L32 (RPL32, P62910); Alanine--tRNA ligase, cytoplasmic (AARS1, P49588); 60S ribosomal protein L34 (RPL34, P49207); 60S ribosomal protein L35 (RPL35, P42766); 60S ribosomal protein L41 (RPL41, P62945); 60S ribosomal protein L5 (RPL5, P46777); 60S ribosomal protein L6 (RPL6, Q02878); 60S ribosomal protein L35a (RPL35A, P18077); 60S ribosomal protein L36 (RPL36, Q9Y3U8); 60S ribosomal protein L36a (RPL36A, P83881); 60S ribosomal protein L37 (RPL37, P61927); 60S ribosomal protein L37a (RPL37A, P61513); 60S ribosomal protein L38 (RPL38, P63173); 60S ribosomal protein L39 (RPL39, P62891); 60S ribosomal protein L4 (RPL4, P36578); Ubiquitin-60S ribosomal protein L40 (UBA52, P62987); 60S ribosomal protein L7 (RPL7, P18124); 60S ribosomal protein L7a (RPL7A, P62424); 60S ribosomal protein L8 (RPL8, P62917); 60S ribosomal protein L9 (RPL9, P32969); 60S acidic ribosomal protein P0 (RPLP0, P05388); 60S acidic ribosomal protein P1 (RPLP1, P05386); 60S acidic ribosomal protein P2 (RPLP2, P05387); 40S ribosomal protein S13 (RPS13, P62277); 40S ribosomal protein S12 (RPS12, P25398); 40S ribosomal protein S11 (RPS11, P62280); 40S ribosomal protein S10 (RPS10, P46783); 40S ribosomal protein S30 (FAU, P62861); 40S ribosomal protein S16 (RPS16, P62249); 40S ribosomal protein S15a (RPS15A, P62244); 40S ribosomal protein S15 (RPS15, P62841); 40S ribosomal protein S14 (RPS14, P62263); 40S ribosomal protein S23 (RPS23, P62266); 40S ribosomal protein S27 (RPS27, P42677); 40S ribosomal protein S21 (RPS21, P63220); 40S ribosomal protein S20 (RPS20, P60866); 40S ribosomal protein S2 (RPS2, P15880); 40S ribosomal protein S19 (RPS19, P39019); 40S ribosomal protein S18 (RPS18, P62269); 40S ribosomal protein S17 (RPS17, P08708); 40S ribosomal protein S26 (RPS26, P62854); 40S ribosomal protein S25 (RPS25, P62851); 40S ribosomal protein S24 (RPS24, P62847); 40S ribosomal protein S6 (RPS6, P62753); 40S ribosomal protein S5 (RPS5, P46782); Receptor of activated protein C kinase 1 (RACK1, P63244); 40S ribosomal protein S4, X isoform (RPS4X, P62701); 40S ribosomal protein S3a (RPS3A, P61247); 40S ribosomal protein S3 (RPS3, P23396); 40S ribosomal protein S29 (RPS29, P62273); 40S ribosomal protein S28 (RPS28, P62857); 60S ribosomal protein L29 (RPL29, P47914); 60S ribosomal protein L22 (RPL22, P35268); 40S ribosomal protein S8 (RPS8, P62241); 40S ribosomal protein S7 (RPS7, P62081); 40S ribosomal protein SA (RPSA, P08865); 40S ribosomal protein S9 (RPS9, P46781)

Metabolites
Adenosine monophosphate; Adenosine triphosphate; L-Alanine; Pyrophosphate

Reactions
1. tRNA(Ala) + L-Alanine + Adenosine triphosphate => L-Alanyl-tRNA(Ala) + Adenosine monophosphate + Pyrophosphate; enzyme: Alanine--tRNA ligase, cytoplasmic (AARS1); in Cytoplasm
2. L-Alanyl-tRNA(Ala) + Large 60S Ribosomal Subunit (Homo sapiens)_Small 40S Ribosomal Subunit (Homo sapiens)_mRNA (RPL28, RPL23, RPL37A, RPL10, RPLP2, RPL27, RPL30, RPL13, RPL36A, RPL17, RPLP0, RPL11, RPL29, RPL6, RPL23A, RPL12, RPL4, RPL41, RPL8, RPL19, RPL14, RPL35A, RPL10A, RPL13A, RPL38, RPL5, RPL7, RPL15, RPL3, RPLP1, RPL31, RPL34, RPL26, RPL18, RPL37, RPL9, RPL18A, RPL22, RPL36, RPL24, UBA52, RPL35, RPL32, RPL21, RPL7A, RPL27A, RPL39, RACK1, RPS6, RPS8, RPS20, RPS27, FAU, RPS11, RPS23, RPS29, RPS15A, RPS17, RPS26, RPS3, RPS14, RPS12, RPS19, RPSA, RPS24, RPS4X, RPS7, RPS16, RPS28, RPS15, RPS9, RPS10, RPS21, RPS13, RPS3A, RPS18, RPS5, RPS2, RPS25) => L-Alanyl-tRNA(Ala)_Large 60S Ribosomal Subunit (Homo sapiens)_Small 40S Ribosomal Subunit (Homo sapiens)_mRNA (RPL28, RPL23, RPL37A, RPL10, RPLP2, RPL27, RPL30, RPL13, RPL36A, RPL17, RPLP0, RPL11, RPL29, RPL6, RPL23A, RPL12, RPL4, RPL41, RPL8, RPL19, RPL14, RPL35A, RPL10A, RPL13A, RPL38, RPL5, RPL7, RPL15, RPL3, RPLP1, RPL31, RPL34, RPL26, RPL18, RPL37, RPL9, RPL18A, RPL22, RPL36, RPL24, UBA52, RPL35, RPL32, RPL21, RPL7A, RPL27A, RPL39, RACK1, RPS6, RPS8, RPS20, RPS27, FAU, RPS11, RPS23, RPS29, RPS15A, RPS17, RPS26, RPS3, RPS14, RPS12, RPS19, RPSA, RPS24, RPS4X, RPS7, RPS16, RPS28, RPS15, RPS9, RPS10, RPS21, RPS13, RPS3A, RPS18, RPS5, RPS2, RPS25); in Cytoplasm

Linked pathways
Alanine Metabolism (SMP0000055) via L-Alanine

References
PMID 27911835, PMID 12962325, PMID 8706699, PMID 15461802, PMID 14702039, PMID 10591208, PMID 8268230, PMID 11875025, PMID 7772601